OR6A2 (Homo sapiens): relations recorded in Comparative Toxicogenomics Database
Pathway Commons computed the links between genes from records about chemicals. Many just mean that two genes share a chemical or a treatment in the cited papers.

OR6A2 is affected by CGP 52608 [PMID 28238834]; aflatoxin B1 [PMID 27153756]; benzo[a]pyrene [PMID 27901495]; crocidolite asbestos [PMID 17331233]; lead(0) [PMID 19921347]; methotrexate [PMID 24449571]; rotenone [PMID 29331484]; valproic acid [PMID 29154799].
OR6A2 is in a complex with RORA.